UMP biosynthesis via de novo pathway in Xanthomonas euvesicatoria pv. vesicatoria (strain 85-10) (Xanthomonas campestris pv. vesicatoria)

Class: Pyrimidine metabolism

Sub-pathway: (S)-dihydroorotate from bicarbonate
Step 2 of 3: Aspartate carbamoyltransferase catalytic subunit, gene pyrB (XCV3061), UniProt Q3BR21, EC 2.1.3.2
  carbamoyl phosphate + L-aspartate = N-carbamoyl-L-aspartate + phosphate + H(+) [RHEA:20013]
  Evidence for the pathway: by sequence model

Sub-pathway: orotate from (S)-dihydroorotate (quinone route)
Step 1 of 1: Dihydroorotate dehydrogenase (quinone), gene pyrD (XCV1835), UniProt Q3BUJ7, EC 1.3.5.2
  (S)-dihydroorotate + a quinone = orotate + a quinol [RHEA:30187]
  Cofactors: FMN
  Location: Cell membrane; Peripheral membrane protein
  Function: Catalyzes the conversion of dihydroorotate to orotate with quinone as electron acceptor.
  Evidence for the pathway: by sequence model

Sub-pathway: UMP from orotate
Step 1 of 2: Orotate phosphoribosyltransferase, gene pyrE (XCV4016), UniProt Q3BNB6, EC 2.4.2.10
  orotidine 5'-phosphate + diphosphate = orotate + 5-phospho-alpha-D-ribose 1-diphosphate [RHEA:10380]
  Cofactors: Mg(2+)
  Function: Catalyzes the transfer of a ribosyl phosphate group from 5-phosphoribose 1-diphosphate to orotate, leading to the formation of orotidine monophosphate (OMP).
  Evidence for the pathway: by sequence model
Step 2 of 2: Orotidine 5'-phosphate decarboxylase, gene pyrF (XCV4378), UniProt Q3BMA4, EC 4.1.1.23
  orotidine 5'-phosphate + H(+) = UMP + CO2 [RHEA:11596]
  Evidence for the pathway: by sequence model
